metolachlor
Magallana gigas, Comparative Toxicogenomics Database, MeSH C051786

Metolachlor analog results in decreased expression of mRNA:
- CAT, COX1, MT2 (PMID 24378469)

Metolachlor affects the expression of mRNA:
- SOD2 (PMID 24378469)

Interactions in context:
- [alachlor co-treated with metolachlor co-treated with Atrazine co-treated with terbutylazine co-treated with Diuron co-treated with fosetyl-Al co-treated with Carbaryl co-treated with Glyphosate] results in increased activity of CAT protein (PMID 22012874)
- [Hexachlorocyclohexane co-treated with metolachlor co-treated with Carbofuran] results in decreased expression of EEF1A1 mRNA (PMID 21075942)
- [Hexachlorocyclohexane co-treated with metolachlor co-treated with Carbofuran] affects the expression of EEF1D mRNA (PMID 21075942)
- [Hexachlorocyclohexane co-treated with metolachlor co-treated with Carbofuran] results in increased expression of EEF1GAMMA mRNA (PMID 21075942)
- [Hexachlorocyclohexane co-treated with metolachlor co-treated with Carbofuran] results in decreased expression of ENO mRNA (PMID 21075942)
- [Hexachlorocyclohexane co-treated with metolachlor co-treated with Carbofuran] results in decreased expression of FTH1 mRNA (PMID 21075942)
- [alachlor co-treated with metolachlor co-treated with Atrazine co-treated with terbutylazine co-treated with Diuron co-treated with fosetyl-Al co-treated with Carbaryl co-treated with Glyphosate] results in increased activity of GLUL protein (PMID 22012874)
- [Hexachlorocyclohexane co-treated with metolachlor co-treated with Carbofuran] results in decreased expression of ND2 mRNA (PMID 21075942)
- [Hexachlorocyclohexane co-treated with metolachlor co-treated with Carbofuran] affects the expression of ND4 mRNA (PMID 21075942)
- [Hexachlorocyclohexane co-treated with metolachlor co-treated with Carbofuran] affects the expression of ND5 mRNA (PMID 21075942)
- [Hexachlorocyclohexane co-treated with metolachlor co-treated with Carbofuran] results in decreased expression of ND6 mRNA (PMID 21075942)
- [Hexachlorocyclohexane co-treated with metolachlor co-treated with Carbofuran] affects the expression of RPL13 mRNA (PMID 21075942)
- [Hexachlorocyclohexane co-treated with metolachlor co-treated with Carbofuran] results in decreased expression of RPL18 mRNA (PMID 21075942)
- [Hexachlorocyclohexane co-treated with metolachlor co-treated with Carbofuran] results in increased expression of RPL19 mRNA (PMID 21075942)
- [Hexachlorocyclohexane co-treated with metolachlor co-treated with Carbofuran] results in increased expression of RPL22 mRNA (PMID 21075942)
- [Hexachlorocyclohexane co-treated with metolachlor co-treated with Carbofuran] affects the expression of RPL3 mRNA (PMID 21075942)
- [Hexachlorocyclohexane co-treated with metolachlor co-treated with Carbofuran] results in decreased expression of RPL30 mRNA (PMID 21075942)
- [Hexachlorocyclohexane co-treated with metolachlor co-treated with Carbofuran] results in decreased expression of RPL31 mRNA (PMID 21075942)
- [Hexachlorocyclohexane co-treated with metolachlor co-treated with Carbofuran] results in decreased expression of RPL34 mRNA (PMID 21075942)
- [Hexachlorocyclohexane co-treated with metolachlor co-treated with Carbofuran] results in decreased expression of RPL35 mRNA (PMID 21075942)
- [Hexachlorocyclohexane co-treated with metolachlor co-treated with Carbofuran] affects the expression of RPL7 mRNA (PMID 21075942)
- [Hexachlorocyclohexane co-treated with metolachlor co-treated with Carbofuran] results in decreased expression of RPL9 mRNA (PMID 21075942)
- [Hexachlorocyclohexane co-treated with metolachlor co-treated with Carbofuran] results in increased expression of RPS11 mRNA (PMID 21075942)
- [Hexachlorocyclohexane co-treated with metolachlor co-treated with Carbofuran] affects the expression of RPS14 mRNA (PMID 21075942)
- [Hexachlorocyclohexane co-treated with metolachlor co-treated with Carbofuran] results in increased expression of RPS19 mRNA (PMID 21075942)
- [Hexachlorocyclohexane co-treated with metolachlor co-treated with Carbofuran] results in increased expression of RPS2 mRNA (PMID 21075942)
- [Hexachlorocyclohexane co-treated with metolachlor co-treated with Carbofuran] results in increased expression of RPS26 mRNA (PMID 21075942)
- [Hexachlorocyclohexane co-treated with metolachlor co-treated with Carbofuran] affects the expression of RPS3 mRNA (PMID 21075942)
- [Hexachlorocyclohexane co-treated with metolachlor co-treated with Carbofuran] results in increased expression of RPS4 mRNA (PMID 21075942)
- [Hexachlorocyclohexane co-treated with metolachlor co-treated with Carbofuran] results in increased expression of RPS6 mRNA (PMID 21075942)
- [Hexachlorocyclohexane co-treated with metolachlor co-treated with Carbofuran] results in decreased expression of SOD2 mRNA (PMID 21075942)
- [Hexachlorocyclohexane co-treated with metolachlor co-treated with Carbofuran] results in increased expression of TPM1 mRNA (PMID 21075942)
- [Hexachlorocyclohexane co-treated with metolachlor co-treated with Carbofuran] results in decreased expression of TRD mRNA (PMID 21075942)
- [Hexachlorocyclohexane co-treated with metolachlor co-treated with Carbofuran] results in decreased expression of TRIM2 mRNA (PMID 21075942)
- [Hexachlorocyclohexane co-treated with metolachlor co-treated with Carbofuran] results in decreased expression of TUBB mRNA (PMID 21075942)

Effects on cell and tissue processes:
- [alachlor co-treated with metolachlor co-treated with Atrazine co-treated with terbutylazine co-treated with Diuron co-treated with fosetyl-Al co-treated with Carbaryl co-treated with Glyphosate] results in increased cellular response to DNA damage stimulus (PMID 22012874)
- metolachlor analog results in increased cellular response to DNA damage stimulus, in Spermatozoa (PMID 24378469)
- metolachlor results in increased cellular response to DNA damage stimulus, in Spermatozoa (PMID 24378469)
- metolachlor affects embryo development, in Embryonic Structures (PMID 24378469)
- metolachlor analog affects embryo development, in Embryonic Structures (PMID 24378469)
- [alachlor co-treated with metolachlor co-treated with Atrazine co-treated with terbutylazine co-treated with Diuron co-treated with fosetyl-Al co-treated with Carbaryl co-treated with Glyphosate] results in increased glutathione transferase activity (PMID 22012874)
